Candidate Homo sapiens genes, from OCR of the figure and alias matching: CDKN2A, EBF1, EBF2, ZFP36L2, SLC31A1, TF, ETF1, ZNF346

Caption: AS transcripts were indicated by A3S, IR or A5S on tops of the corresponding genes. Blue and red colors indicated AS at 24 h and 48 h, respectively, while green color indicated that AS was detected at both 24 h and 48 h. AUX/IAA: Auxin-responsive protein IAA (MLOC_65332, A3S, MLOC_54787, IR and MLOC_75842, IR); JAZ: Jasmonate ZIM domain-containing protein (MLOC_12120, IR); ARR-A: Two-component response regulator A family (MLOC_64100, A3S, IR, MLOC_14492, A3S); SnRK2: Serine/threonine-protein kinase SRK2 (MLOC_69212,A3S, IR; MLOC_3013, IR; MLOC_63787, A3S, MLOC_22145, A3S, IR). The black stars indicated mRNA levels at 54–100 RPKM. AUX1: Auxin influx carrier; TIR1: Transport inhibitor response 1; AUX/IAA: Auxin-responsive protein IAA (MLOC_58812, MLOC_60624, MLOC_54255); ARF: Auxin response factor; GH3: Auxin response GH3 gene family; SAUR: SAUR family protein; GID1: Gibberellin receptor GID1; DELLA: DELLA protein; GID2: F-box protein GID2; TF: Phytochrome-interacting factor 4; CRE1:Cytokinin receptor; AHP: Histidine-containing phosphor-transfer protein; B-ARR: Two-component response regulator ARR-B (MLOC_3955); ARR-A: Two-component response regulator A family (MLOC_64100); PYR/PYL: Abscisic acid receptor PYR/PYL family; PP2C: Protein phosphatase 2C; SnRK2: Serine/threonine-protein kinase SRK2 (MLOC_62759, MLOC_69212); ABF: ABA response element binding factor; JAR1: Jasmonic acid-amino synthetase; COI1: Coronatine-insensitive protein1 (MLOC_4800); JAZ: Jasmonate ZIM domain-containing protein (MLOC_12120); MYC2: Transcription factor MYC2; ETR: Ethylene receptor; CTR1: Serine/threonine-protein kinase; SIMKK: Mitogen-activated protein kinase kinase; MPK6: Mitogen-activated protein kinase C; EIN2: Ethylene-insensitive protein 2; EIN3: Ethylene-insensive protein 3 (MLOC_14619); EBF1/2: EIN3-binding F-box protein; ERF1: Ethylene-responsive transcription factor 1.
Paper: Involvement of Alternative Splicing in Barley Seed Germination. Qisen Zhang, et al. PLoS One. 2016;11(3):e0152824. PMC4816419, Fig 1
Pathway figure: Involvement of Alternative Splicing in Barley Seed Germination
